Curated chemical-gene interactions, Comparative Toxicogenomics Database
Organism: Rattus norvegicus

The compound results in decreased activity of protein:
- Asic5 (PMID 21828194)

Effects on cell and tissue processes:
- the compound inhibits the reaction [N-Methylaspartate results in increased cell death], in Cerebral Cortex, Neurons, Cells, Cultured (PMID 31892740)
- the compound analog inhibits the reaction [N-Methylaspartate results in decreased retina layer formation], in Retina (PMID 31892740)
- the compound inhibits the reaction [N-Methylaspartate results in decreased retina layer formation], in Retina (PMID 31892740)
- Spermidine inhibits the reaction [the compound inhibits the reaction [N-Methylaspartate results in decreased retina layer formation]], in Retina (PMID 31892740)
- the compound analog inhibits the reaction [N-Methylaspartate results in decreased retina morphogenesis in camera-type eye], in Retina (PMID 31892740)
- the compound inhibits the reaction [N-Methylaspartate results in decreased retina morphogenesis in camera-type eye], in Retina (PMID 31892740)
- Spermidine inhibits the reaction [the compound inhibits the reaction [N-Methylaspartate results in decreased retina morphogenesis in camera-type eye]], in Retina (PMID 31892740)

Compound: nafamostat (MeSH C032855)
